# ACBD3
Organism: Homo sapiens
Identifier: Q9H3P7
Protein name: Golgi resident protein GCP60

Regulation collected from pathway and interaction resources:
TBC1D22A (TBC1 domain family member 22A) regulates transcription of ACBD3 [TRRUST; PMID 23572552]
hsa-miR-145 targets the mRNA of ACBD3 [miRecords; PMID 19915607]
Binding partners, no direction known: GOLGB1 [HINT, HPRD, Lit-BM-17; PMID 11590181, 23572552]; PI4KB [HINT, Lit-BM-17; PMID 22124328, 23572552, 27009356]; SMURF2 [HPRD, SPIKE; PMID 15231748]; TBC1D22A [HINT, IntAct; PMID 23572552, 33961781]; TBC1D22B [HINT, IntAct; PMID 23572552, 33961781]

Intercellular roles and location: intracellular